MNXR201384: reaction in the MetaNetX namespace

Reaction: ethanol (MNXM1108092) + o-quinone methide (MNXM1376294) = hydroxyclavatol ethyl ether (MNXM1376296)
Mass and charge balanced.
Compounds:
- ethanol (MNXM1108092; chebi:16236), C2H6O, charge 0, SMILES CCO
- o-quinone methide (MNXM1376294; chebi:188927), C10H10O3, charge 0, SMILES C=C1C(=O)C(C)=CC(C(C)=O)=C1O
- hydroxyclavatol ethyl ether (MNXM1376296; chebi:188929), C12H16O4, charge 0, SMILES CCOCC1=C(O)C(C(C)=O)=CC(C)=C1O

The same reaction in each source database:
- Rhea 70091: o-quinone methide + ethanol = hydroxyclavatol ethyl ether
